Protein: Hsp90ab1 (heat shock protein 90 alpha (cytosolic), class B member 1)
Species: Mus musculus
Database: PhosphoSitePlus regulatory sites
Protein type: Chaperone; Heat shock protein
UniProt: P11499

Modified sites with a known effect (1):
- S255 phosphorylation: PKIEDVGsDEEDDSG | domain HSP90 | function: molecular association, regulation; enzymatic activity, inhibited | process: apoptosis, induced | protein binding: Akt1 (disrupted) | note: inhibits AKT phosphorylation | PMID 34645797
